Enzyme: bonnadiene synthase
EC 4.2.3.223
Class: Lyases > Carbon-oxygen lyases > Acting on phosphates
Systematic name: geranylgeranyl-diphosphate diphosphate-lyase (cyclizing, bonnadiene-forming)
Also called: BdS

Reaction:
- geranylgeranyl diphosphate = bonnadiene + diphosphate

Reactions in KEGG:
- Geranylgeranyl diphosphate <=> Bonnadiene + Diphosphate (R13295)

Substrates:
- geranylgeranyl diphosphate

Products:
- bonnadiene; diphosphate

Comment:
- A diterpene synthase isolated from the bacterium Allokutzneria albata.

Orthologs:
- bonnadiene synthase (bds, K27610)

History:
- EC 4.2.3.223 created 2024

References:
- Lauterbach L et al. Two Bacterial Diterpene Synthases from Allokutzneria albata Produce Bonnadiene, Phomopsene, and Allokutznerene. Angew Chem Int Ed Engl 57:8280-8283 (2018) PMID:29758116
